# Taste
Organism: Homo sapiens
Source: UniProt keyword, keyword

Members (34):
1. CALHM1, CALHM3, LCN1, TAS1R1, TAS1R2, TAS1R3, TAS2R1, TAS2R10, TAS2R13, TAS2R14, TAS2R16, TAS2R19, TAS2R2, TAS2R20, TAS2R3, TAS2R30, TAS2R31, TAS2R33, TAS2R36, TAS2R38, TAS2R39, TAS2R4, TAS2R40, TAS2R41, TAS2R42, TAS2R43, TAS2R45, TAS2R46, TAS2R5, TAS2R50, TAS2R60, TAS2R7, TAS2R8, TAS2R9